TRNA modification in Shewanella oneidensis (strain ATCC 700550 / JCM 31522 / CIP 106686 / LMG 19005 / NCIMB 14063 / MR-1)

Class: tRNA modification

Member: tRNA-cytidine(32) 2-sulfurtransferase, gene ttcA (SO_2354), UniProt Q8EEM4, EC 2.8.1.-
  cytidine(32) in tRNA + S-sulfanyl-L-cysteinyl-[cysteine desulfurase] + AH2 + ATP => 2-thiocytidine(32) in tRNA + L-cysteinyl-[cysteine desulfurase] + A + AMP + diphosphate + H(+) [RHEA:57048]
  Cofactors: Mg(2+), [4Fe-4S] cluster
  Location: Cytoplasm
  Evidence for the pathway: by sequence model
